# KNL1-MIS12-NDC80-SPC24-ZWINT complex

Organism: Homo sapiens
Source: CORUM
Cell line: HeLa cells
Purification: anti tag coimmunoprecipitation; fluorescence microscopy
Reference: PMID 15824131

ZWINT has a crucial role in the recruitment of ZW10 to unattached kinetochores.

Subunits (5):
- KNL1 (kinetochore scaffold 1): Outer kinetochore KNL1 complex subunit KNL1
- MIS12 (MIS12 kinetochore complex component): Protein MIS12 homolog
- NDC80 (NDC80 kinetochore complex component): Kinetochore protein NDC80 homolog
- SPC24 (SPC24 component of NDC80 kinetochore complex): Kinetochore protein Spc24
- ZWINT (ZW10 interacting kinetochore protein): Outer kinetochore KNL1 complex subunit ZWINT

Functions: mitotic cell cycle checkpoint signaling
